superoxide radicals degradation in Escherichia coli ATCC 8739
Subsystem of iEC1349_Crooks, a genome-scale metabolic model of Escherichia coli ATCC 8739. It holds 1 reaction and 1 gene.
The model file names no subsystems; reactions are grouped by the subsystem or pathway that their identifiers have in BiGG, VMH, KEGG or MetaCyc, so a group may be only a fragment of its pathway.

reaction | equation | compartment | EC | gene rule | PMID
Superoxide dismutase | 2 H+ + 2 Superoxide anion -> Hydrogen peroxide + O2 | periplasm | 1.15.1.1 | ECOLC_RS10660 | - Closed in the default model.